EC 6.3.2.4: D-Alanine-D-alanine ligase (BRENDA) (part 2 of 5)
Reaction: ATP + 2 D-alanine = ADP + phosphate + D-alanyl-D-alanine

Cofactors:
- ATP; Escherichia coli, Helicobacter pylori, Xanthomonas oryzae, Leuconostoc mesenteroides, Mycobacterium tuberculosis, Yersinia pestis, Thermus thermophilus [Triola 2008, Wu 2008a, Wu 2008b, Doan 2014, Vehar 2011, Neuhaus 2011, Halouska 2014, Skedelj 2012, Tran 2016, Miki 2017, Yang 2018, Batson 2017]
- ATP (the interdomain crevice between the central domain and the C-terminal domain contains the conserved nucleotide binding site, nucleotide binding site structure, overveiw); Acinetobacter baumannii [Huynh 2015]

Metals and ions:
- Mg2+; Escherichia coli, Helicobacter pylori [Triola 2008, Wu 2008a, Wu 2008b]
- Mg2+ (required); Xanthomonas oryzae, Escherichia coli, Mycobacterium tuberculosis, Yersinia pestis, Thermus thermophilus, Acinetobacter baumannii [Doan 2014, Vehar 2011, Halouska 2014, Skedelj 2012, Tran 2016, Miki 2017, Huynh 2015, Yang 2018, Batson 2017]

Activators (+):
- A771726 (a leflunomide metabolite, slightly activating); Escherichia coli [Triola 2008]
- N-(2,5-dibromophenyl)-2-oxopropanamide (slightly activating); Escherichia coli [Triola 2008]

Inhibitors (-):
- 6-arylpyrido[2,3-d]pyrimidines as novel ATP-competitive inhibitors of the bacterial enzyme, ligand docking and modeling, overview; Escherichia coli [Skedelj 2012]
- antibiotic inhibitor design, bisubstrate inhibitors that block the ATP and D-Ala binding sites exhibit enhanced selectivity and potency profiles by preferentially inhibiting DDl over kinases, overview; Escherichia coli [Triola 2008]
- evaluation of ellipticines and 9-acridinylamines as enzyme inhibitors. Ellipticines with a quaternary methylpyridinium moiety are the most potent among all studied compounds, with MIC values as low as 2 mg/l in strains with intact efflux mechanisms. The compounds cause membrane damage. Inhibitor MIC values, overview; Escherichia coli [Vehar 2011]
- inhibitor docking and molecular structure modeling, overview; Streptococcus sanguinis [Azam 2014]
- large reduction in binding affinity of the VanA mutant enzyme for all the phosphorus-containing analogs has significant implications for the design of inhibitors specific for this enzyme; Enterococcus faecium [Ellsworth 1996]
- proposed inhibitor binding site structure, overview; Acinetobacter baumannii [Huynh 2015]
- (1-aminoethyl)boronic acid (time-dependent, slow binding); Salmonella enterica subsp. enterica serovar Typhimurium [Duncan 1989]
- (1E,3Z)-N-(2-carbamimidamidoethyl)-4-(pyridin-3-yl)buta-1,3-diene-1-sulfonamide; Streptococcus sanguinis [Azam 2014]
- (2-aminoethyl)phosphonic acid; Streptococcus sanguinis [Azam 2014]
- (2E)-3-amino-2-[(E)-(3-hydroxy-4-oxocyclohexa-2,5-dien-1-ylidene)methyl]-3-sulfanylprop-2-enenitrile; Streptococcus sanguinis [Azam 2014]
- (2R)-2-[[(1-aminoethyl)(hydroxy)phosphoryl]methyl]nonanoic acid; Streptococcus sanguinis [Azam 2014]
- (2R)-2-aminopropanoyl hydrogen (2-hydroxybutanoyl)phosphonate; Streptococcus sanguinis [Azam 2014]
- (2S)-2-amino-4-[(3S)-3-hydroxy-2-oxoazetidin-3-yl]butanoic acid; Streptococcus sanguinis [Azam 2014]
- (2Z)-2-cyano-3-hydroxy-N-(2,4,6-trimethylphenyl)but-2-enamide; Streptococcus sanguinis [Azam 2014]
- (2Z)-2-cyano-3-hydroxy-N-[2-methyl-3,6-bis(trifluoromethyl)phenyl]but-2-enamide; Streptococcus sanguinis [Azam 2014]
- (2Z)-2-cyano-3-hydroxy-N-[4-(trifluoromethoxy)phenyl]but-2-enamide; Streptococcus sanguinis [Azam 2014]
- (2Z)-2-cyano-N-(2,5-dibromophenyl)-3-hydroxybut-2-enamide; Streptococcus sanguinis [Azam 2014]
- (2Z)-2-cyano-N-(2,6-dimethylphenyl)-3-hydroxybut-2-enamide; Streptococcus sanguinis [Azam 2014]
- (2Z)-N-(2-chloro-6-methylphenyl)-2-cyano-3-hydroxybut-2-enamide; Streptococcus sanguinis [Azam 2014]
- (2Z)-N-(2-chloro-6-methylphenyl)-2-ethynyl-3-hydroxybut-2-enamide; Escherichia coli, Streptococcus sanguinis [Triola 2008, Azam 2014]
- (3-Amino-2-oxoalkyl)phosphonic acids (e.g. (3(R)-amino-2-oxobutyl)phosphonic acid and the corresponding aza analogue); Enterococcus faecalis [Chakravarty 1989]
- (3Z)-4-cyano-5-(3,6-dibromo-2-methylanilino)-3-hydroxy-5-oxopent-3-enoic acid; Streptococcus sanguinis [Azam 2014]
- (4R)-4-amino-1,2-oxazolidin-3-one; Streptococcus sanguinis [Azam 2014]
- (E)-2-[[(chloromethyl)amino]acetyl]-N-[(pyridin-2-yl)methyl]diazene-1-carboxamide; Streptococcus sanguinis [Azam 2014]
- (E)-N,N'-bis(2-chloroethyl)diazene-1,2-dicarboxamide; Escherichia coli [Kovac 2007]
- (E)-N,N'-bis(pyridin-3-ylmethyl)diazene-1,2-dicarboxamide; Escherichia coli [Kovac 2007]
- (E)-N-(2-chloroethyl)-N'-(4-isopropylphenyl)diazene-1,2-dicarboxamide; Escherichia coli [Kovac 2007]
- (E)-N-(2-chloroethyl)-N'-(pyridin-2-ylmethyl)diazene-1,2-dicarboxamide; Escherichia coli [Kovac 2007]
- (E)-N-(2-chloroethyl)-N'-(pyridin-4-ylmethyl)diazene-1,2-dicarboxamide; Escherichia coli [Kovac 2007]
- (E)-N-(3-chlorophenyl)-N'-(pyridin-3-ylmethyl)diazene-1,2-dicarboxamide; Escherichia coli [Kovac 2007]
- (E)-N-(3-chlorophenyl)-N'-(pyridin-4-ylmethyl)diazene-1,2-dicarboxamide; Escherichia coli [Kovac 2007]
- (E)-N-(4-fluorophenyl)-N'-(pyridin-4-ylmethyl)diazene-1,2-dicarboxamide; Escherichia coli [Kovac 2007]
- (E)-N-(4-sec-butylphenyl)-N'-(2-chloroethyl)diazene-1,2-dicarboxamide; Escherichia coli [Kovac 2007]
- (E)-N-[4-(butan-2-yl)phenyl]-N'-(2-chloroethyl)diazene-1,2-dicarboxamide; Escherichia coli [Kovac 2007]
- (E)-N-cyclohexyl-N'-(pyridin-4-ylmethyl)diazene-1,2-dicarboxamide; Escherichia coli [Kovac 2007]
- (E)-N-phenyl-N'-(pyridin-2-ylmethyl)diazene-1,2-dicarboxamide; Escherichia coli [Kovac 2007]
- (E)-N-phenyl-N'-(pyridin-3-ylmethyl)diazene-1,2-dicarboxamide; Escherichia coli [Kovac 2007]
- (E)-N-phenyl-N'-(pyridin-4-ylmethyl)diazene-1,2-dicarboxamide; Escherichia coli [Kovac 2007]
- (E)-N1,N2-bis(2-chloroethyl)diazene-1,2-dicarboxamide; Streptococcus sanguinis [Azam 2014]
- (E)-N1,N2-bis[(pyridin-3-yl)methyl]diazene-1,2-dicarboxamide; Streptococcus sanguinis [Azam 2014]
- (E)-N1-(2-chloroethyl)-N2-(4-methylphenyl)diazene-1,2-dicarboxamide; Streptococcus sanguinis [Azam 2014]
- (E)-N1-(2-chloroethyl)-N2-[(pyridin-4-yl)methyl]diazene-1,2-dicarboxamide; Streptococcus sanguinis [Azam 2014]
- (E)-N1-(3-chlorophenyl)-N2-[(pyridin-3-yl)methyl]diazene-1,2-dicarboxamide; Streptococcus sanguinis [Azam 2014]
- (E)-N1-(3-chlorophenyl)-N2-[(pyridin-4-yl)methyl]diazene-1,2-dicarboxamide; Streptococcus sanguinis [Azam 2014]
- (E)-N1-(4-fluorophenyl)-N2-[(pyridin-4-yl)methyl]diazene-1,2-dicarboxamide; Streptococcus sanguinis [Azam 2014]
- (E)-N1-[4-(butan-2-yl)phenyl]-N2-(2-chloroethyl)diazene-1,2-dicarboxamide; Streptococcus sanguinis [Azam 2014]
- (E)-N1-cyclohexyl-N2-[(pyridin-2-yl)methyl]diazene-1,2-dicarboxamide; Streptococcus sanguinis [Azam 2014]
- (E)-N1-cyclohexyl-N2-[(pyridin-4-yl)methyl]diazene-1,2-dicarboxamide; Streptococcus sanguinis [Azam 2014]
- (E)-N1-phenyl-N2-[(pyridin-3-yl)methyl]diazene-1,2-dicarboxamide; Streptococcus sanguinis [Azam 2014]
- (E)-N1-phenyl-N2-[(pyridin-4-yl)methyl]diazene-1,2-dicarboxamide; Streptococcus sanguinis [Azam 2014]
- 1,4-dimethyl-9H-carbazole; Escherichia coli [Vehar 2011]
- 1,4-dimethyl-9H-carbazole-3-carbaldehyde; Escherichia coli [Vehar 2011]
- 1-(2-amino-6-phenylpyrido[2,3-d]pyrimidin-7-yl)-3-tert-butylurea; Escherichia coli [Skedelj 2012]
- 1-(3-chloro-8-methoxy-11H-indolo[3,2-c]quinolin-9-yl)-N,N-dimethylmethanamine; Escherichia coli [Vehar 2011]
- 1-[(4-fluorocyclohexane-1-sulfonyl)amino]-3-(morpholin-4-yl)propan-2-yl dihydrogen phosphate; Streptococcus sanguinis [Azam 2014]
- 1-[2-amino-6-(1,3-benzodioxol-5-yl)pyrido[2,3-d]pyrimidin-7-yl]-3-tert-butylurea; Escherichia coli [Skedelj 2012]
- 1-[2-amino-6-(2,6-dibromophenyl)pyrido[2,3-d]pyrimidin-7-yl]-3-tert-butylurea; Escherichia coli [Skedelj 2012]
- 1-[2-amino-6-(2-bromo-6-fluorophenyl)pyrido[2,3-d]pyrimidin-7-yl]-3-tert-butylurea; Escherichia coli [Skedelj 2012]
- 1-[2-amino-6-(3,5-dimethoxyphenyl)pyrido[2,3-d]pyrimidin-7-yl]-3-tert-butylurea; Escherichia coli [Skedelj 2012]
- 1-[2-amino-6-[3,5-bis(trifluoromethyl)phenyl]pyrido[2,3-d]pyrimidin-7-yl]-3-tert-butylurea; Escherichia coli [Skedelj 2012]
- 1-[4-[(6-chloro-2-methoxyacridin-9-yl)amino]phenyl]-3-(dimethylamino)propan-1-ol; Escherichia coli [Vehar 2011]
- 1-[[(4-fluorophenyl)sulfonyl]amino]-3-(morpholin-4-yl)propan-2-yl dihydrogen phosphate (0.5 mM, 75% inhibition); Enterococcus faecium [Sova 2009]
- 1-[[(4-fluorophenyl)sulfonyl]amino]-3-(morpholin-4-yl)propan-2-yl dihydrogen phosphate (0.5 mM, 77% inhibition); Escherichia coli [Sova 2009]
- 1-[[(4-fluorophenyl)sulfonyl]amino]-3-(morpholin-4-yl)propan-2-yl phenyl hydrogen phosphate (0.5 mM, 65% inhibition); Enterococcus faecium [Sova 2009]
- 1-[[(4-methoxyphenyl)sulfonyl]amino]-3-(morpholin-4-yl)propan-2-yl dihydrogen phosphate (0.5 mM, 83% inhibition); Enterococcus faecium, Escherichia coli [Sova 2009]
- 1-tert-butyl-3-[6-(2,6-dichlorophenyl)-2-[[3-(morpholin-4-yl)propyl]amino]pyrido[2,3-d]pyrimidin-7-yl]urea; Escherichia coli [Skedelj 2012]
- 1-tert-butyl-3-[6-(3,5-dimethoxyphenyl)-2-[[3-(dimethylamino)propyl]amino]pyrido[2,3-d]pyrimidin-7-yl]urea; Escherichia coli [Skedelj 2012]
- 1-tert-butyl-3-[6-(3,5-dimethoxyphenyl)-2-[[3-(morpholin-4-yl)propyl]amino]pyrido[2,3-d]pyrimidin-7-yl]urea; Escherichia coli [Skedelj 2012]
- 1H-indole; Escherichia coli [Vehar 2011]
- 2,2-diethoxy-N-[(6-methoxy-1,4-dimethyl-9H-carbazol-3-yl)methyl]ethanamine; Escherichia coli [Vehar 2011]
- 2,2-diethoxy-N-[(7-fluoro-1,4-dimethyl-9H-carbazol-3-yl)methyl]ethanamine; Escherichia coli [Vehar 2011]
- 2,2-diethoxy-N-[(8-ethyl-1,4-dimethyl-9H-carbazol-3-yl)methyl]ethanamine; Escherichia coli [Vehar 2011]
- 2,5,11-trimethyl-6H-pyrido[4,3-b]carbazol-2-ium iodide; Escherichia coli [Vehar 2011]
- 2-(3,4-dihydroxyphenyl)-3,5,7-trihydroxy-4H-1-benzopyran-4-one; Streptococcus sanguinis [Azam 2014]
- 2-(3-methylmorpholin-4-yl)-8-phenyl-2,3-dihydro-4H-1-benzopyran-4-one; Streptococcus sanguinis [Azam 2014]
- 2-([(1R)-1-aminoethyl](hydroxy)phosphoryl]methyl)octanoic acid; Streptococcus sanguinis [Azam 2014]
- 2-[(1-[[2-amino-6-(2,6-dichlorophenyl)pyrido[2,3-d]pyrimidin-7-yl]amino]ethenyl)amino]propan-2-ol; Escherichia coli [Skedelj 2012]
- 2-[(1-[[2-amino-6-(2,6-difluorophenyl)pyrido[2,3-d]pyrimidin-7-yl]amino]ethenyl)amino]propan-2-ol; Escherichia coli [Skedelj 2012]
- 2-[(1-[[2-amino-6-(3,5-dichlorophenyl)pyrido[2,3-d]pyrimidin-7-yl]amino]ethenyl)amino]propan-2-ol; Escherichia coli [Skedelj 2012]
- 2-[(1-[[2-amino-6-(3,5-difluorophenyl)pyrido[2,3-d]pyrimidin-7-yl]amino]ethenyl)amino]propan-2-ol; Escherichia coli [Skedelj 2012]
- 2-[[(1-aminoethyl)(hydroxy)phosphoryl]methyl]nonanoic acid; Streptococcus sanguinis [Azam 2014]
- 2-[[6-(benzylamino)-9-methyl-9H-purin-2-yl]amino]ethan-1-ol; Streptococcus sanguinis [Azam 2014]
- 2-amino-4-(3,4,5-trihydroxyphenyl)but-1-ene-1,1,3-tricarbonitrile; Streptococcus sanguinis [Azam 2014]
- 2-aminoethylphosphonate (weak); Pseudomonas aeruginosa [Lacoste 1979]
- 2-cyano-3-hydroxy-N-[2-methyl-4-(trifluoromethyl)phenyl]butanamide; Streptococcus sanguinis [Azam 2014]
- 2-hydroxy-N-(2,4,6-trimethylphenyl)benzamide; Streptococcus sanguinis [Azam 2014]
- 3-(9-methoxy-5,11-dimethyl-6H-pyrido[4,3-b]carbazol-6-yl)propan-1-amine; Escherichia coli [Vehar 2011]
- 3-[(1,6-dichloro-4-methoxyacridin-9-yl)amino]-2-[(diethylamino)methyl]phenol; Escherichia coli [Vehar 2011]
- 3-[(6-chloro-2-methoxyacridin-9-yl)amino]-2-(pyrrolidin-1-ylmethyl)phenol; Escherichia coli [Vehar 2011]
- 3-[(6-chloro-2-methoxyacridin-9-yl)amino]-2-[(4-methylpiperazin-1-yl)methyl]phenol; Escherichia coli [Vehar 2011]
- 3-[(6-chloro-2-methoxyacridin-9-yl)amino]-2-[(diethylamino)methyl]-6-(prop-2-en-1-yl)phenol; Escherichia coli [Vehar 2011]
- 3-[(6-chloro-2-methoxyacridin-9-yl)amino]-2-[(diethylamino)methyl]phenol; Escherichia coli [Vehar 2011]
- 3-[[(1S)-1-aminoethyl](hydroxy)phosphoryl]-2-methylpropanoic acid; Streptococcus sanguinis [Azam 2014]
- 3-chloro-2,2-dimethyl-N-[4(trifluoromethyl)phenyl]propanamide (the inhibitor binds to a hydrophobic pocket at the interface of the first and the third domain. This inhibitor-binding pocket is adjacent to the first D-alanine substrate site but does not overlap with any substrate sites); Staphylococcus aureus [Liu 2006]
- 3-chloro-2,2-dimethyl-N-[4-(trifluoromethyl)cyclohexyl]propanamide; Streptococcus sanguinis [Azam 2014]
- 3-chloro-2,2-dimethyl-N-[4-(trifluoromethyl)phenyl]propanamide (binding structure, overview); Acinetobacter baumannii [Huynh 2015]
- 4-[(E)-2-(3,5-dihydroxyphenyl)ethenyl]benzene-1,2-diol; Streptococcus sanguinis [Azam 2014]
- 4-chloro-3,3-dimethyl-N-[4-(trifluoromethyl)phenyl]butanamide; Streptococcus sanguinis [Azam 2014]
- 5,11-Dimethyl-6H-pyrido[4,3-b]carbazole; Escherichia coli [Vehar 2011]
- 5,6,11-trimethyl-6H-pyrido[4,3-b]carbazole; Escherichia coli [Vehar 2011]
- 5,7-dihydroxy-2-(4-hydroxyphenyl)-4H-1-benzopyran-4-one; Streptococcus sanguinis [Azam 2014]
- 5-bromo-1H-indole; Escherichia coli [Vehar 2011]
- 5-methoxy-1H-indole; Escherichia coli [Vehar 2011]
- 5-methyl-N-[4-(trifluoromethyl)phenyl]-1,2-oxazole-4-carboxamide; Streptococcus sanguinis [Azam 2014]
- 6-(1,3-benzodioxol-5-yl)pyrido[2,3-d]pyrimidine-2,7-diamine; Escherichia coli [Skedelj 2012]
- 6-(2,6-dibromophenyl)pyrido[2,3-d]pyrimidine-2,7-diamine; Escherichia coli, Streptococcus sanguinis [Skedelj 2012, Azam 2014]
- 6-(2,6-dichlorophenyl)-N2-[3-(dimethylamino)propyl]pyrido[2,3-d]pyrimidine-2,7-diamine; Escherichia coli, Streptococcus sanguinis [Skedelj 2012, Azam 2014]
- 6-(2,6-dichlorophenyl)-N2-[3-(morpholin-4-yl)propyl]pyrido[2,3-d]pyrimidine-2,7-diamine; Escherichia coli, Streptococcus sanguinis [Skedelj 2012, Azam 2014]
- 6-(2,6-dichlorophenyl)pyrido[2,3-d]pyrimidine-2,7-diamine; Escherichia coli, Streptococcus sanguinis [Skedelj 2012, Azam 2014]
- 6-(2,6-difluorophenyl)pyrido[2,3-d]pyrimidine-2,7-diamine; Escherichia coli, Streptococcus sanguinis [Skedelj 2012, Azam 2014]
- 6-(2-chloro-6-fluorophenyl)pyrido[2,3-d]pyrimidine-2,7-diamine; Escherichia coli, Streptococcus sanguinis [Skedelj 2012, Azam 2014]
- 6-(3,5-dichlorophenyl)pyrido[2,3-d]pyrimidine-2,7-diamine; Escherichia coli, Streptococcus sanguinis [Skedelj 2012, Azam 2014]
- 6-(3,5-difluorophenyl)pyrido[2,3-d]pyrimidine-2,7-diamine; Escherichia coli [Skedelj 2012]
- 6-(3,5-dimethoxyphenyl)-N2-[3-(morpholin-4-yl)propyl]pyrido[2,3-d]pyrimidine-2,7-diamine; Escherichia coli, Streptococcus sanguinis [Skedelj 2012, Azam 2014]
- 6-(3,5-dimethoxyphenyl)pyrido[2,3-d]pyrimidine-2,7-diamine; Escherichia coli, Streptococcus sanguinis [Skedelj 2012, Azam 2014]
- 6-(3,5-dimethylphenyl)pyrido[2,3-d]pyrimidine-2,7-diamine; Streptococcus sanguinis [Azam 2014]
- 6-[3,5-bis(trifluoromethyl)phenyl]pyrido[2,3-d]pyrimidine-2,7-diamine; Escherichia coli, Streptococcus sanguinis [Skedelj 2012, Azam 2014]
- 6-bromo-1,4-dimethyl-9H-carbazole; Escherichia coli [Vehar 2011]
- 6-bromo-1,4-dimethyl-9H-carbazole-3-carbaldehyde; Escherichia coli [Vehar 2011]
- 6-chloro-2-methoxy-N-(6-methoxyquinolin-8-yl)acridin-9-amine; Escherichia coli [Vehar 2011]
- 6-fluoro-1H-indole; Escherichia coli [Vehar 2011]
- 6-methoxy-1,4-dimethyl-9H-carbazole; Escherichia coli [Vehar 2011]
- 6-methoxy-1,4-dimethyl-9H-carbazole-3-carbaldehyde; Escherichia coli [Vehar 2011]
- 6-phenylpyrido[2,3-d]pyrimidine-2,7-diamine; Escherichia coli, Streptococcus sanguinis [Skedelj 2012, Azam 2014]
- 7-ethyl-1H-indole; Escherichia coli [Vehar 2011]
- 7-ethyl-5,11-dimethyl-6H-pyrido[4,3-b]carbazole; Escherichia coli [Vehar 2011]
- 7-fluoro-1,4-dimethyl-9H-carbazole; Escherichia coli [Vehar 2011]
- 7-fluoro-1,4-dimethyl-9H-carbazole-3-carbaldehyde; Escherichia coli [Vehar 2011]
- 8-ethyl-1,4-dimethyl-9H-carbazole; Escherichia coli [Vehar 2011]
- 8-ethyl-1,4-dimethyl-9H-carbazole-3-carbaldehyde; Escherichia coli [Vehar 2011]
- 8-fluoro-2,5,11-trimethyl-6H-pyrido[4,3-b]carbazol-2-ium iodide; Escherichia coli [Vehar 2011]
- 8-fluoro-5,11-dimethyl-6H-pyrido[4,3-b]carbazole; Escherichia coli [Vehar 2011]
- 8-fluoro-5,6,11-trimethyl-6H-pyrido[4,3-b]carbazole; Escherichia coli [Vehar 2011]
- 9-bromo-2,5,11-trimethyl-6H-pyrido[4,3-b]carbazol-2-ium iodide; Escherichia coli [Vehar 2011]
- 9-bromo-2,5,6,11-tetramethyl-6H-pyrido[4,3-b]carbazol-2-ium iodide; Escherichia coli [Vehar 2011]
- 9-bromo-5,11-dimethyl-6H-pyrido[4,3-b]carbazole; Escherichia coli [Vehar 2011]
- 9-bromo-5,6,11-trimethyl-6H-pyrido[4,3-b]carbazole; Escherichia coli [Vehar 2011]
- 9-methoxy-2,5,11-trimethyl-6H-pyrido[4,3-b]carbazol-2-ium acetate; Escherichia coli [Vehar 2011]
- 9-methoxy-2,5,11-trimethyl-6H-pyrido[4,3-b]carbazol-2-ium iodide; Escherichia coli [Vehar 2011]
- 9-methoxy-2,5,6,11-tetramethyl-6H-pyrido[4,3-b]carbazol-2-ium iodide; Escherichia coli [Vehar 2011]
- 9-methoxy-5,11-dimethyl-6H-pyrido[4,3-b]carbazole; Escherichia coli [Vehar 2011]
- 9-methoxy-5,6,11-trimethyl-6H-pyrido[4,3-b]carbazole; Escherichia coli [Vehar 2011]
- [(1R)-1-aminoethyl]phosphinic acid; Streptococcus sanguinis [Azam 2014]
- [(1R)-1-aminoethyl]phosphonic acid; Streptococcus sanguinis [Azam 2014]
- [1(S)-Aminoethyl][(2RS)2-carboxy-1-octyl]phosphinic acid (classical slow-binding); Escherichia coli [Al-Bar 1992]
- [1(S)-aminoethyl][2-carboxy-2(R)-methyl-1-ethyl]phosphinic acid (ATP-dependent, slow-binding, enzyme-inhibitor half-life is 17 days at 37°C, mechanism of inactivation involves phosphorylation of the enzyme-bound inhibitor by ATP to form a phosphoryl-phosphinate adduct); Salmonella enterica subsp. enterica serovar Typhimurium [McDermott 1990]
- [3-chloro-2,2-dimethyl-N-4(trimethylfluoro)phenyl]propanamide; Escherichia coli [Triola 2008]
- alpha-Aminophosphonamidic acid (time-dependent inhibition in presence of ATP); Enterococcus faecalis [Lacoste 1991]
- Aminoalkylphosphinate; Escherichia coli [Zawadzke 1991]
- apigenin (4',5,7-trihydroxyflavone, inhibition mechanism, competitive with respect to the substrate ATP and non-competitive to the substrate D-Ala); Escherichia coli, Helicobacter pylori [Wu 2008a]
- D-(1-Aminoethyl)phosphinic acid (competitive); Salmonella enterica subsp. enterica serovar Typhimurium [Duncan 1988]
- D-(1-Aminoethyl)phosphonic acid (DL-); Enterococcus faecalis, Pseudomonas aeruginosa [Vicario 1987, Lacoste 1979]
- D-(1-Aminoethyl)phosphonic acid (time-dependent inhibition in presence of ATP); Salmonella enterica subsp. enterica serovar Typhimurium [Duncan 1988]
- D-3-[(1-Aminoethyl)phosphinyl]-2-heptylpropionic acid (potent active site directed inhibitor, competitive with D-Ala, time-dependent inhibition in the presence of ATP); Salmonella enterica subsp. enterica serovar Typhimurium [Duncan 1988]
- D-Ala-D-2-hydroxybutanoate phosphonate; Escherichia coli [Fan 1997]
- D-Ala-D-Ala; Escherichia coli [Lugtenberg 1972, Zawadzke 1991]
- D-Ala-D-Ala phosphinate; Escherichia coli [Fan 1997]
- D-alanyl-D-alanine; Streptomyces lavendulae, Streptococcus sanguinis [Noda 2004, Azam 2014]
- D-cycloserine; Enterococcus faecalis, Pseudomonas aeruginosa, Staphylococcus aureus, Escherichia coli, Streptococcus pyogenes, Streptomyces lavendulae, Chlamydia trachomatis, Acinetobacter baumannii [Vicario 1987, Lacoste 1979, Bugg 1991, Pandhi 1972, Lugtenberg 1972, Zawadzke 1991, Noda 2004, McCoy 2005, Huynh 2015]
- D-cycloserine (0.2 mg/ml, approx. 50% inhibition, 0.8 mg/ml, approx. 80% inhibition); Mycolicibacterium smegmatis [Feng 2003]
- D-cycloserine (0.2 mg/ml, approx. 60% inhibition, 0.8 mg/ml, approx. 95% inhibition); Mycobacterium tuberculosis [Feng 2003]
- D-cycloserine (a competitive inhibitor); Mycobacterium tuberculosis [Yang 2018]
- D-cycloserine (a slow-onset inhibitor specifically to the Mycobacterium tuberculosis enzyme orthologue, inhibition mechanism, overview. D-Cycloserine binds exclusively to the C-terminal D-alanine binding site, even in the absence of bound D-alanine at the N-terminal binding site); Mycobacterium tuberculosis [Prosser 2013]
- D-cycloserine (competitive inhibitor); Escherichia coli [Triola 2008]
- D-cycloserine (interferes with the formation of peptidoglycan biosynthesis by competitive inhibition of alanine racemase and D-alanine-D-alanine ligase, the latter is the primary lethal target, inhibition mechanism and physiological effects, NMR metabolomic study, overview. D-Alanine is able to effectively compete with the inhibitor for uptake); Mycobacterium tuberculosis [Halouska 2014]
- D-cycloserine (preferential and weak inhibition at the second, lower-affinity binding site. D-cycloserine binding is tighter at higher ATP concentrations); Mycobacterium tuberculosis [Bruning 2011]
- D-cycloserine (weak inhibition); Enterococcus faecalis [Prevost 2000]
- diazenocarboxamide; Escherichia coli [Triola 2008]
- dipeptides; Escherichia coli, Oceanobacillus iheyensis, Synechocystis sp. PCC 6803, Thermotoga maritima [Sato 2005]
- EDTA (10 mM, complete inhibition); Xanthomonas oryzae [Doan 2014]
- Gly; Escherichia coli [Lugtenberg 1972]
- Gly-Gly; Escherichia coli [Lugtenberg 1972]
- glycine; Streptococcus sanguinis [Azam 2014]
- glycylglycine; Streptococcus sanguinis [Azam 2014]
- H-1004 (slight inhibition); Escherichia coli [Triola 2008]
- leflunomide (an antirheumatic drug); Escherichia coli [Triola 2008]
- LFM-A12 (an analog of the Leflunomide metabolite A771726); Escherichia coli [Triola 2008]
- LFM-A13 (Brutons's tyrosine kinase inhibitor, an analog of the Leflunomide metabolite A771726); Escherichia coli [Triola 2008]
- LY294002 (slight inhibition); Escherichia coli [Triola 2008]
- methylphosphinophosphate (strong inhibition); Enterococcus faecalis [Prevost 2000]
- N-(2,5-dibromophenyl)-2-oxopropanamide; Escherichia coli, Streptococcus sanguinis [Triola 2008, Azam 2014]
- N-(2,6-dimethylphenyl)-2-hydroxybenzamide; Streptococcus sanguinis [Azam 2014]
- N-(2-amino-6-phenylpyrido[2,3-d]pyrimidin-7-yl)-N'-tert-butylurea; Streptococcus sanguinis [Azam 2014]
- N-(3,6-dibromo-2-methylphenyl)-2-hydroxybenzamide; Streptococcus sanguinis [Azam 2014]
- N-[(1,4-dimethyl-9H-carbazol-3-yl)methyl]-2,2-diethoxyethanamine; Escherichia coli [Vehar 2011]
- N-[(2S)-1-[(dihydroxyphosphanyl)oxy]-1-oxopropan-2-yl]-D-alaninamide; Streptococcus sanguinis [Azam 2014]
- N-[(3-chloro-8-methoxy-11H-indolo[3,2-c]quinolin-9-yl)methyl]-N-ethylethanamine; Escherichia coli [Vehar 2011]
- N-[(6-bromo-1,4-dimethyl-9H-carbazol-3-yl)methyl]-2,2-diethoxyethanamine; Escherichia coli [Vehar 2011]
- N-[2-amino-6-(2,6-dibromophenyl)pyrido[2,3-d]pyrimidin-7-yl]-N'-tert-butylurea; Streptococcus sanguinis [Azam 2014]
- N-[2-amino-6-(2,6-dichlorophenyl)pyrido[2,3-d]pyrimidin-7-yl]-N'-tert-butylurea; Streptococcus sanguinis [Azam 2014]
- N-[2-amino-6-(2,6-difluorophenyl)pyrido[2,3-d]pyrimidin-7-yl]-N'-tert-butylurea; Streptococcus sanguinis [Azam 2014]
- N-[2-amino-6-(2-chloro-6-fluorophenyl)pyrido[2,3-d]pyrimidin-7-yl]-N'-tert-butylurea; Streptococcus sanguinis [Azam 2014]
- N-[2-amino-6-(3,5-dichlorophenyl)pyrido[2,3-d]pyrimidin-7-yl]-N'-tert-butylurea; Streptococcus sanguinis [Azam 2014]
- N-[2-amino-6-(3,5-difluorophenyl)pyrido[2,3-d]pyrimidin-7-yl]-N'-tert-butylurea; Streptococcus sanguinis [Azam 2014]
- N-[2-amino-6-(3,5-dimethoxyphenyl)pyrido[2,3-d]pyrimidin-7-yl]-N'-tert-butylurea; Streptococcus sanguinis [Azam 2014]
- N-[2-amino-6-[3,5-bis(trifluoromethyl)phenyl]pyrido[2,3-d]pyrimidin-7-yl]-N'-tert-butylurea; Streptococcus sanguinis [Azam 2014]
- N-tert-butyl-N'-[6-(2,6-dichlorophenyl)-2-[[3-(morpholin-4-yl)propyl]amino]pyrido[2,3-d]pyrimidin-7-yl]urea; Streptococcus sanguinis [Azam 2014]
- N-tert-butyl-N'-[6-(3,5-dimethoxyphenyl)-2-[[3-(morpholin-4-yl)propyl]amino]pyrido[2,3-d]pyrimidin-7-yl]urea; Streptococcus sanguinis [Azam 2014]
- N2-(3-aminopropyl)-6-(3,5-dimethoxyphenyl)pyrido[2,3-d]pyrimidine-2,7-diamine; Streptococcus sanguinis [Azam 2014]
- Olomoucine; Escherichia coli [Triola 2008]
- P-(aminomethyl)phosphonamidic acid; Streptococcus sanguinis [Azam 2014]
- Phosphinates; Escherichia coli [Shi 1995]
- Phosphinates (weak inhibition of ligase B of E. coli and Van A from Enterococcus faecium, strong inhibition of ligase A from E. coli); Enterococcus faecium, Escherichia coli [Ellsworth 1996]
- phospho-D-cycloserine (DCSP, inhibition of D-Ala:D-Ala ligase through a phosphorylated form of the antibiotic D-cycloserine, DCS, bimodal mechanism of action of the inhibitor. The compound also inhibits the phosphatase activity of EcDdlB, formation of phospho-D-cycloserine by EcDdlB in solution a positional isotope exchange (PIX) reaction, a phosphatase activity of EcDdlB is detected as a side-reaction alongside the positional isotope exchange (PIX) reaction. DCS is the specific acceptor of the ATP gamma-P group during the phosphate transfer reaction by the enzyme, and DCS inhibits EcDdlB phosphatase activity); Escherichia coli [Batson 2017]
- Phosphonate dipeptide analogs (weak inhibition of ligase B from E. coli and Van A from Enterococcus faecium); Enterococcus faecium, Escherichia coli [Ellsworth 1996]
- phosphorylated D-ala-D-alpha-hydroxybutyrate phosphonate (binding structure, overview); Acinetobacter baumannii [Huynh 2015]
- piceatannol (slight inhibition); Escherichia coli [Triola 2008]
- quercetin; Escherichia coli [Triola 2008]
- quercetin (i.e. 3,3',4',5,7-pentahydroxyflavone, inhibition mechanism, competitive with respect to the substrate ATP and non-competitive to the substrate D-Ala); Escherichia coli, Helicobacter pylori [Wu 2008a]
- Tabtoxinine (no inhibition by the lactam analogues); Enterococcus faecalis [Greenlee 1989]
- tyrphostin 47 (competitive versus ATP); Escherichia coli [Triola 2008]
- tyrphostin 51 (mixed-type inhibition); Escherichia coli [Triola 2008]
- Vancomycin (the antibiotic is primarily used against methicillin-resistant Staphylococcus, it recognizes the terminal D-Ala-D-Ala moiety of the peptide chain of peptidoglycan and inhibits the cross-linking of cell-wall peptidoglycan precursors, eventually causing bacterial cell lysis); Yersinia pestis [Tran 2016]
- Wortmannin (slight inhibition); Escherichia coli [Triola 2008]

References:
[Duncan 1988] Duncan, K.; Walsh, C.T. ATP-dependent inactivation and slow binding inhibition of Salmonella typhimurium D-alanine:D-alanine ligase (ADP) by (aminoalkyl)phosphinate and aminophosphonate analogues of D-alanine (1988), Biochemistry, 27, 3709-3714.
[Vicario 1987] Vicario, P.P.; Green, B.G.; Katzen, H.M. A single assay for simultaneously testing effectors of alanine racemase and/or D-alanine:D-alanine ligase (1987), J. Antibiot., 15, 209-216.
[Shi 1995] Shi, Y.; Walsh, C.T. Active site mapping of Escherichia coli D-Ala-D-Ala ligase by structure-based mutagenesis (1995), Biochemistry, 34, 2768-2776.
[Lacoste 1979] Lacoste, A.M.; Poulsen, M.; Cassaigne, A.; Neuzil, E. Inhibition of D-alanyl-D-alanine ligase in different bacterial species by amino phosphonic acids (1979), Curr. Microbiol., 2, 113-117.
[Bugg 1991] Bugg, T.D.H.; Dutka-Malen, S.; Athur, M.; Courvalin, P.; Walsh, C.T. Identification of vancomycin resistance protein VanA as a D-alanine:D-alanine ligase of altered substrate specificity (1991), Biochemistry, 30, 2017-2021.
[Pandhi 1972] Pandhi, P.N.; Panos, C. Biosynthesis of D-alanyl-D-alanine from L-alanine by extracts of a stabilized L-form fro Streptococcus pyogenes (1972), J. Gen. Microbiol., 71, 487-494.
[Lugtenberg 1972] Lugtenberg, E.J.J. Studies on Escherichia coli enzymes involved in the synthesis of uridine diphosphate-N-acetyl-muramyl-pentapeptide (1972), J. Bacteriol., 110, 26-34.
[Zawadzke 1991] Zawadzke, L.E.; Bugg, T.D.H.; Walsh, C.T. Existence of two D-alanine:D-alanine ligases in Escherichia coli: cloning and sequencing of the ddlA gene and purification and characterization of the DdlA and DdlB enzymes (1991), Biochemistry, 30, 1673-1682.
[McDermott 1990] McDermott, A.E.; Creuzet, F.; Griffin, R.G. Rotational resonance determination of the structure of an enzyme-inhibitor complex: phosphorylation of an (aminoalkyl)phosphinate inhibitor of D-alanyl-D-alanine ligase by ATP (1990), Biochemistry, 29, 5767-5775.
[Fan 1997] Fan, C.; Park, I.S.; Walsh, C.T.; Knox, J.R. D-Alanine:D-alanine ligase: phosphonate and phosphinate intermediates with wild type and the Y216F mutant (1997), Biochemistry, 36, 2531-2538.
[Chakravarty 1989] Chakravarty, P.K.; Greenlee, W.J.; Parsons, W.H.; Patchett, A.A.; Combs, P.; Roth, A.; Busch, R.D.; Mellin, T.N. (3-Amino-2-oxoalkyl)phosphonic acids and their analogues as novel inhibitors of D-alanine:D-alanine ligase (1989), J. Med. Chem., 32, 1886-1890.
[Greenlee 1989] Greenlee, W.J.; Springer, J.P.; Patchett, A.A. Synthesis of an analogue of tabtoxinine as a potential inhibitor of the D-alanine:D-alanine ligase (ADP forming) (1989), J. Med. Chem., 32, 165-170.
[Lacoste 1991] Lacoste, A.M.; Chollet-Gravey, A.M.; Quang, L.V.; Quang, Y.V.; le Goffic, F. Time-dependent inhibition of Streptococcus faecalis D-alanine:D-alanine ligase by alpha-aminophosphonamidic acids (1991), Eur. J. Med. Chem., 26, 255-260.
[Ellsworth 1996] Ellsworth, B.A.; Tom, N.J.; Bartlett, P.A. Synthesis and evaluation of inhibitors of bacterial D-alanine:D-alanine ligases (1996), Chem. Biol., 3, 37-44.
[Al-Bar 1992] Al-Bar, O.A.M.; O¦Connor, C.D.; Giles, I.G.; Akhtar, M. D-Alanine:D-alanine ligase of Escherichia coli. Expression, purification and inhibitory studies on the cloned enzyme (1992), Biochem. J., 282, 747-752.
[Duncan 1989] Duncan, K.; Faraci, W.S.; Matteson, D.S.; Walsh, C.T. (1-Aminoethyl)boronic acid: a novel inhibitor for Bacillus stearothermophilus alanine racemase and Salmonella typhimurium D-alanine:D-alanine ligase (ADP-forming) (1989), Biochemistry, 28, 3541-3549.
[Feng 2003] Feng, Z.; Barletta, R.G. Roles of Mycobacterium smegmatis D-alanine:D-alanine ligase and D-alanine racemase in the mechanisms of action of and resistance to the peptidoglycan inhibitor D-cycloserine (2003), Antimicrob. Agents Chemother., 47, 283-291.
[Prevost 2000] Prevost, M.; Van Belle, D.; Tulkens, P.M.; Courvalin, P.; Van Bambeke, F. Modeling of Enterococcus faecalis D-alanine:D-alanine ligase: structure-based study of the active site in the wild-type enzyme and in glycopeptide-dependent mutants (2000), J. Mol. Microbiol. Biotechnol., 2, 321-330.
[Noda 2004] Noda, M.; Kawahara, Y.; Ichikawa, A.; Matoba, Y.; Matsuo, H.; Lee, D.G.; Kumagai, T.; Sugiyama, M. Self-protection mechanism in D-cycloserine-producing Streptomyces lavendulae. Gene cloning, characterization, and kinetics of its alanine racemase and D-alanyl-D-alanine ligase, which are target enzymes of D-cycloserine (2004), J. Biol. Chem., 279, 46143-46152.
[Sato 2005] Sato, M.; Kirimura, K.; Kino, K. D-Amino acid dipeptide production utilizing D-alanine-D-alanine ligases with novel substrate specificity (2005), J. Biosci. Bioeng., 99, 623-628.
[McCoy 2005] McCoy, A.J.; Maurelli, A.T. Characterization of Chlamydia MurC-Ddl, a fusion protein exhibiting D-alanyl-D-alanine ligase activity involved in peptidoglycan synthesis and D-cycloserine sensitivity (2005), Mol. Microbiol., 57, 41-52.
[Kovac 2007] Kovac, A.; Majce, V.; Lenarsic, R.; Bombek, S.; Bostock, J.M.; Chopra, I.; Polanc, S.; Gobec, S. Diazenedicarboxamides as inhibitors of D-alanine-D-alanine ligase (Ddl) (2007), Bioorg. Med. Chem. Lett., 17, 2047-2054.
[Liu 2006] Liu, S.; Chang, J.S.; Herberg, J.T.; Horng, M.M.; Tomich, P.K.; Lin, A.H.; Marotti, K.R. Allosteric inhibition of Staphylococcus aureus D-alanine:D-alanine ligase revealed by crystallographic studies (2006), Proc. Natl. Acad. Sci. USA, 103, 15178-15183.
[Triola 2008] Triola, G.; Wetzel, S.; Ellinger, B.; Koch, M.; Huebel, K.; Rauh, D.; Waldmann, H. ATP competitive inhibitors of D-alanine-D-alanine ligase based on protein kinase inhibitor scaffolds (2008), Bioorg. Med. Chem., 17, 1079-1087.
[Wu 2008a] Wu, D.; Kong, Y.; Han, C.; Chen, J.; Hu, L.; Jiang, H.; Shen, X. D-Alanine:D-alanine ligase as a new target for the flavonoids quercetin and apigenin (2008), Int. J. Antimicrob. Agents, 32, 421-426.
[Wu 2008b] Wu, D.; Zhang, L.; Kong, Y.; Du, J.; Chen, S.; Chen, J.; Ding, J.; Jiang, H.; Shen, X. Enzymatic characterization and crystal structure analysis of the D-alanine-D-alanine ligase from Helicobacter pylori (2008), Proteins, 72, 1148-1160.
[Sova 2009] Sova, M.; Cadez, G.; Turk, S.; Majce, V.; Polanc, S.; Batson, S.; Lloyd, A.J.; Roper, D.I.; Fishwick, C.W.; Gobec, S. Design and synthesis of new hydroxyethylamines as inhibitors of D-alanyl-D-lactate ligase (VanA) and D-alanyl-D-alanine ligase (DdlB) (2009), Bioorg. Med. Chem. Lett., 19, 1376-1379.
[Bruning 2011] Bruning, J.B.; Murillo, A.C.; Chacon, O.; Barletta, R.G.; Sacchettini, J.C. Structure of the Mycobacterium tuberculosis D-alanine:D-alanine ligase, a target of the antituberculosis drug D-cycloserine (2011), Antimicrob. Agents Chemother., 55, 291-301.
[Doan 2014] Doan, T.T.; Kim, J.K.; Ngo, H.P.; Tran, H.T.; Cha, S.S.; Min Chung, K.; Huynh, K.H.; Ahn, Y.J.; Kang, L.W. Crystal structures of D-alanine-D-alanine ligase from Xanthomonas oryzae pv. oryzae alone and in complex with nucleotides (2014), Arch. Biochem. Biophys., 545C, 92-99.
[Prosser 2013] Prosser, G.A.; de Carvalho, L.P. Reinterpreting the mechanism of inhibition of Mycobacterium tuberculosis D-alanine:D-alanine ligase by D-cycloserine (2013), Biochemistry, 52, 7145-7149.
[Vehar 2011] Vehar, B.; Hrast, M.; Kovac, A.; Konc, J.; Mariner, K.; Chopra, I.; O'Neill, A.; Janezic, D.; Gobec, S. Ellipticines and 9-acridinylamines as inhibitors of D-alanine:D-alanine ligase (2011), Bioorg. Med. Chem., 19, 5137-5146.
[Neuhaus 2011] Neuhaus, F.C. Role of the omega loop in specificity determination in subsite 2 of the D-alanine:D-alanine (D-lactate) ligase from Leuconostoc mesenteroides: a molecular docking study (2011), J. Mol. Graph. Model., 30, 31-37.
[Halouska 2014] Halouska, S.; Fenton, R.; Zinniel, D.; Marshall, D.; Barletta, R.; Powers, R. Metabolomics analysis identifies D-alanine-D-alanine ligase as the primary lethal target of D-cycloserine in mycobacteria (2014), J. Proteome Res., 13, 1065-1076.
[Skedelj 2012] Skedelj, V.; Arsovska, E.; Tomasic, T.; Kroflic, A.; Hodnik, V.; Hrast, M.; Bester-Rogac, M.; Anderluh, G.; Gobec, S.; Bostock, J.; Chopra, I.; O'Neill, A.J.; Randall, C.; Zega, A. 6-Arylpyrido[2,3-d]pyrimidines as novel ATP-competitive inhibitors of bacterial D-alanine:D-alanine ligase (2012), PLoS ONE, 7, e39922.
[Tran 2016] Tran, H.T.; Hong, M.K.; Ngo, H.P.; Huynh, K.H.; Ahn, Y.J.; Wang, Z.; Kang, L.W. Structure of D-alanine-D-alanine ligase from Yersinia pestis nucleotide phosphate recognition by the serine loop (2016), Acta Crystallogr. Sect. D, 72, 12-21 .
[Miki 2017] Miki, Y.; Okazaki, S.; Asano, Y. Engineering an ATP-dependent D-Ala D-Ala ligase for synthesizing amino acid amides from amino acids (2017), J. Ind. Microbiol. Biotechnol., 44, 667-675 .
[Huynh 2015] Huynh, K.H.; Hong, M.K.; Lee, C.; Tran, H.T.; Lee, S.H.; Ahn, Y.J.; Cha, S.S.; Kang, L.W. The crystal structure of the D-alanine-D-alanine ligase from Acinetobacter baumannii suggests a flexible conformational change in the central domain before nucleotide binding (2015), J. Microbiol., 53, 776-782 .
[Azam 2014] Azam, S.; Abbasi, S.; Akhtar, A.; Mirza, M. Comparative modeling and molecular docking studies of D-alanine D-alanine ligase a target of antibacterial drugs (2014), Med. Chem. Res., 23, 4108-4137 .
[Yang 2018] Yang, S.; Xu, Y.; Wang, Y.; Ren, F.; Li, S.; Ding, W.; Ma, Y.; Zhang, W. The biological properties and potential interacting proteins of D-alanyl-D-alanine ligase a from Mycobacterium tuberculosis (2018), Molecules, 23, 324-338 .
[Batson 2017] Batson, S.; de Chiara, C.; Majce, V.; Lloyd, A.J.; Gobec, S.; Rea, D.; Fueloep, V.; Thoroughgood, C.W.; Simmons, K.J.; Dowson, C.G.; Fishwick, C.W.G.; de Carvalho, L.P.S.; Roper, D.I. Inhibition of D-Ala D-Ala ligase through a phosphorylated form of the antibiotic D-cycloserine (2017), Nat. Commun., 8, 1939 .